Prostaglandin E synthase 2 (gene PTGES2, UniProt Q66LN0, BMDBP00802)

Organism: Bos taurus
Type: enzyme
EC: 5.3.99.3
General function: Involved in prostaglandin-E synthase activity
Specific function: Isomerase that catalyzes the conversion of PGH2 into the more stable prostaglandin E2 (PGE2).

Pathways:
Lipid metabolism; Prostaglandin biosynthesis

Associated metabolites:
Prostaglandin H2; Dihydrolipoate